SynGO synapse annotation of Ywhag
GO-CAM causal activity model. Organism: Rattus norvegicus.
Rationale: From results section: To identify the potential subcellular site of interaction between 14-3-3 and CaV2.2 channels, we coimmunostained cultured rat hippocampal neurons with either the 14-3-3γ or α1B antibody, together with the synapsin I antibody that specifically labels the presynaptic terminals (Sudhof and Jahn, 1991). Although both 14-3-3γ and α1B subunits distribute broadly in both the somata and neurites, they exhibit extensive costaining with synapsin I in presynaptic terminals (Figure 1B), suggesting that this protein complex may be present in presynaptic terminals and play a role in regulating synaptic transmissions.. Experimental description: From experimental procedures section: Cultures of embryonic hippocampal neurons were prepared using a standard procedure. Briefly, hippocampi were dissected from E18 embryonic rats (Sprague-Dawley) and digested with papain for 15 min at 37°C.

Annotated activities:
1. activity of Ywhag [PMID 16982421]
   occurs in: presynapse (part of hippocampal formation) [PMID 16982421]

Gene products: Ywhag